HOXA13 (homeobox A13)
Signalling relations curated in SPIKE. Organism: Homo sapiens.

- Upstream: KMT2A regulates (effect not stated) HOXA13 by transcription regulation [Guenther 2005, PMID 15941828]